TOS4 (SGD:S000004173)
Organism: Saccharomyces cerevisiae S288C
Type: Gene Ontology causal activity model

Annotated activities:
- TOS4 has chromatin binding [direct assay: PMID 12464632]
- TOS4 acts in DNA damage response [genetic interaction: PMID 12760057]
- TOS4 acts in DNA damage response (input hydroxyurea) [genetic interaction: PMID 22333912]
- TOS4 acts in regulation of gene expression (happens during S phase) [mutant phenotype: PMID 26941319]
Other statements:
- TOS4 (located in chromatin) [direct assay: PMID 12464632]
- TOS4 (located in cytoplasm) [high throughput direct assay: PMID 14562095]
- TOS4 (located in mitochondrion) [high throughput direct assay: PMID 14576278]
- TOS4 (located in nucleus) [direct assay: PMID 15282802]
- TOS4 (part of Rpd3L-Expanded complex) [high throughput direct assay: PMID 19040720]